RHEA:51008: lanthanide-dependent methanol dehydrogenase

Enzyme classification: EC 1.1.2.10, lanthanide-dependent methanol dehydrogenase; EC 1.1.2.7, methanol dehydrogenase (cytochrome c)
Equation: 2 Fe(III)-[cytochrome cL] + methanol = 2 Fe(II)-[cytochrome cL] + formaldehyde + 2 H(+)
Left side:
- 2 x Fe(III)-[cytochrome cL]: GENERIC:12863; reactive part Fe(3+) (CHEBI:29034)
- methanol: CHEBI:17790; formula CH4O, charge 0; SMILES CO
Right side:
- 2 x Fe(II)-[cytochrome cL]: GENERIC:12864; reactive part Fe(2+) (CHEBI:29033)
- 2 x H(+) [hydron]: CHEBI:15378; formula H, charge 1; SMILES [H+]
- formaldehyde: CHEBI:16842; formula CH2O, charge 0; SMILES C=O
Reaction SMILES (left to right): [Fe+3].[Fe+3].CO>>[Fe+2].[Fe+2].[H]C([H])=O.[H+].[H+]
Status: approved, chemically balanced.
Gene Ontology function: GO:0052933 alcohol dehydrogenase (cytochrome c(L)) activity
Cross-references: MetaCyc RXN-2861; KEGG R01146
Specific form of: 2 Fe(III)-[cytochrome cL] + a primary alcohol = 2 Fe(II)-[cytochrome cL] + an aldehyde + 2 H(+) (RHEA:51004)

Enzymes curated in Swiss-Prot (3 proteins, 3 organisms):
- Methylacidiphilum fumariolicum (strain SolV): xoxF, Lanthanide-dependent methanol dehydrogenase (I0JWN7; physiological direction left-to-right; curator inference; PMID:24034209, PMID:29524328)
- Methylorubrum extorquens (strain ATCC 14718 / DSM 1338 / JCM 2805 / NCIMB 9133 / AM1) (Methylobacterium extorquens): xoxF1, Lanthanide-dependent methanol dehydrogenase (C5B120; physiological direction left-to-right; curator inference; PMID:23209751, PMID:32366463)
- Methylotuvimicrobium buryatense (Methylomicrobium buryatense): xoxF, Lanthanide-dependent methanol dehydrogenase XoxF (A0A3F2YLY8; physiological direction left-to-right; curator inference; PMID:30132076)

Literature: PMID:11502173, PMID:7656012, PMID:15608378, PMID:6250827, PMID:12686102, PMID:1311606, PMID:9930981, PMID:6049934, PMID:4378696
